(S)-2-chloropropanoate + H2O = (R)-lactate + chloride + H(+)
Rhea reaction RHEA:67956

Left side:
- (S)-2-chloropropanoate: CHEBI:73934; formula C3H4ClO2, charge -1; SMILES C[C@H](Cl)C(=O)[O-]
- H2O [water]: CHEBI:15377; formula H2O, charge 0; SMILES O
Right side:
- (R)-lactate: CHEBI:16004; formula C3H5O3, charge -1; SMILES C[C@@H](O)C(=O)[O-]
- chloride: CHEBI:17996; formula Cl, charge -1; SMILES [Cl-]
- H(+) [hydron]: CHEBI:15378; formula H, charge 1; SMILES [H+]
Reaction SMILES (left to right): C[C@H](Cl)C(=O)[O-].[H]O[H]>>C[C@@H](O)C(=O)[O-].[Cl-].[H+]
Status: approved, chemically balanced.
Cross-references: MetaCyc RXN-15138
Specific form of: an (S)-2-haloacid + H2O = a (2R)-2-hydroxycarboxylate + a halide anion + H(+) (RHEA:11192)

Enzymes curated in Swiss-Prot (9 proteins, 7 organisms):
- Agrobacterium tumefaciens (strain RS5): (S)-2-haloacid dehalogenase (P60527; experimental; PMID:9425247)
- Burkholderia cepacia (Pseudomonas cepacia): hdl IVa, (S)-2-haloacid dehalogenase 4A (Q51645; experimental; PMID:1376111)
- Pseudomonas putida (Arthrobacter siderocapsulatus): hadL, (S)-2-haloacid dehalogenase (Q52087; experimental; PMID:1588303); dehH109, (S)-2-haloacid dehalogenase H-109 (Q59728; by similarity)
- Pseudomonas sp. (strain YL): (S)-2-haloacid dehalogenase (Q53464; experimental; PMID:7490277, PMID:9614112)
- Xanthobacter autotrophicus: dhlB, (S)-2-haloacid dehalogenase (Q60099; experimental; PMID:1744048)
- Pseudomonas fluorescens: dhl VII, (S)-2-haloacid dehalogenase (Q59666; by similarity)
- Pseudomonas sp. (strain CBS-3): (S)-2-haloacid dehalogenase 1 (P24069; by similarity); (S)-2-haloacid dehalogenase 2 (P24070; by similarity)

Literature: PMID:6873881, PMID:1744048
